# Pigm, phosphatidylinositol glycan anchor biosynthesis, class M (Mus musculus)

Lipid-related gene in the LIPID MAPS Proteome Database (LMP003927). Gene ID 67556. UniProt Q8C2R7.

Synonyms: 4933437L05Rik; AI644422; AV302080; C920011G20Rik
Alternate names: GPI mannosyltransferase 1; PIG-M; GPI-MT-I; GPI mannosyltransferase I; phosphatidylinositol glycan, class M; phosphatidylinositol-glycan biosynthesis class M protein
Map Location: 1 H3 1 79.73 cM
EC Number: 2.4.1.-
Function: Mannosyltransferase involved in glycosylphosphatidylinositol-anchor biosynthesis. Transfers the first alpha-1,4-mannose to GlcN-acyl-PI during GPI precursor assembly (By similarity). {ECO:0000250}.
Pathway: Glycolipid biosynthesis; glycosylphosphatidylinositol- anchor biosynthesis.
Similarity: Belongs to the PIGM family. {ECO:0000305}.
Subcellular Location: Endoplasmic reticulum membrane {ECO:0000250}; Multi-pass membrane protein {ECO:0000250}.
KEGG pathways: Glycosylphosphatidylinositol(GPI)-anchor biosynthesis; Metabolic pathways
Reactome pathways: Synthesis of glycosylphosphatidylinositol (GPI)
GO function: mannosyltransferase activity (IEA)
GO process: GPI anchor biosynthetic process (IEA)
GO component: endoplasmic reticulum membrane (IEA); integral component of membrane (IEA)
Domains: Mannosyltransferase, DXD